1,2-epoxy-9-decene + H2O = dec-9-ene-1,2-diol
Rhea reaction RHEA:80787

Left side:
- 1,2-epoxy-9-decene: CHEBI:229726; formula C10H18O, charge 0; SMILES C=CCCCCCCC1CO1
- H2O [water]: CHEBI:15377; formula H2O, charge 0; SMILES O
Right side:
- dec-9-ene-1,2-diol: CHEBI:231712; formula C10H20O2, charge 0; SMILES C=CCCCCCCC(O)CO
Reaction SMILES (left to right): C=CCCCCCCC1CO1.[H]O[H]>>C=CCCCCCCC(O)CO
Status: approved, chemically balanced.
Gene Ontology function: GO:0004301 epoxide hydrolase activity
Specific form of: an epoxide + H2O = an ethanediol (RHEA:19037)

Enzymes curated in Swiss-Prot (1 proteins, 1 organisms):
- Bosea sp. (strain PAMC 26642): AXW83_17570, Epoxide hydrolase (A0A126P745; experimental; PMID:38423431)

Literature: PMID:38423431
